EC 3.1.31.1: micrococcal nuclease (BRENDA) (part 4 of 5)
Reaction: endonucleolytic cleavage to nucleoside 3'-phosphates and 3'-phosphooligonucleotide end-products
Crystal structure in Staphylococcus sp.: hanging drop vapor diffusion method [Leung 2001]; crystals of the I92E and I92K variant proteins are obtained at 4°C using the hanging-drop vapor-diffusion method [Nguyen 2004]; E75A mutant: 4°C, hanging-drop, precipitating solution 37% (v/v) 2-methyl-2,4-pentanediol and 25 mM potassium phosphate buffer at pH 6.0, protein concentration 9.9 mg/ml before mixing with equal volume of precipitating solution. E75Q: 4°C, hanging-drop, precipitating solution 38% (v/v) 2-methyl-2,4-pentanediol and 25 mM potassium phosphate buffer at pH 6.0, starting from 14.2 mg/ml protein. Side chain of His121 is unaffected by elimination of Glu75, histidine moves closer to Glu101 in the structure with E75A. Both crystal structures suggest that the network of polar or ionizable groups connected through hydrogen bonding or charge-charge interactions is a rigid unit, incapable of reorganizing even when strongly stabilizing interactions between Glu75, His124, and Tyr93 are disrupted [Baran 2008]; LMYKGQPM, short peptide model from staphylococcal nuclease to model the conformational equilibrium between a hairpin conformation and its unfolded state (molecular dynamics simulation), in water, cubic model system, total simulation time 600 ns, starting from a polyproline II conformation, GROMOS96 force field under NVT conditions, 27°C: native and non-native hairpins are very close in free energies, interconversion can happen only through the unfolded conformation. Both folding and unfolding events display single exponential kinetics [Patel 2008]; the V66K/P117G/H124L/S128A variant of nuclease is crystallized by the hanging drop vapor diffusion method at 4°C, 2 data sets are collected at -173.15°C, at pH 7 and 4.7, and the third is collected at 25.15°C and pH 5 [Karp 2010]; crystals of the hyperstable mutant enzyme delta+PHS are grown using hanging drop vapor-diffusion methods at 4°C from a solution containing 17% 2-methyl-2,4-pentanediol, 2 M CaCl2, 3 M thymine-3',5'-diphosphate, and 25 mM potassium phosphate buffer, pH 8.0 [Schlessman 2009]
Cloning in Staphylococcus sp.: wild-type and S28G mutant expressed in Escherichia coli strain AR120 [Nishimura 2001]; BHL-21 cells stably express staphylococcal nuclease fused to dengue 2 virus capsid protein for CTVI. The intracellular expressed fusion protein is correctly folded and has no cytotoxicity on the mammalian host cells [Qin 2004]; gene insert cloned into pET24a+plasmid, transformation of BL21(DE3) Escherichia coli cells for expression [Baran 2008]; recombinant wild type protein and mutants are expressed in Escherichia coli [Karp 2010]; wild type and mutant Snases are expressed in Escherichia coli BL-21 (DE3) as inclusion bodies [Kato 2010]; construction and co-expression of Staphylococcal nuclease in Escherichia coli [Balasundaram 2009]; wild type enzyme and the mutants K28C/H124C K28C/K97C are expressed in BL21 (DE3) and K28C/K97C in BL21 (DE3) Escherichia coli cells [Liu 2009]; a hyperstable, acid-resistant form of SNase known as delta+PHS is expressed in Escherichia coli BL21/DE3 cells [Schlessman 2009]; expression of wild-type and mutant enzymes in Escherichia coli strain BL21(DE3)/pLysS [Wang 2010]; overexpression of wild-type and mutant enzymes in Escherichia coli [Kitahara 2011]
Purification in Staphylococcus sp.: 10 mM DTT added to expose sulfhydryl groups, and the solution passes through a short column of PD-10 to remove the reducing agent [Ishii 2008]; wild type and mutant enzyme are purified by a series of urea extraction, ethanol precipitation, and ion exchange chromatography [Kato 2010]; wild type and mutant enzymes are purified by a chelating-sepharose fast flow column [Liu 2009]; recombinant wild-type and mutant enzymes from Escherichia coli [Kitahara 2011]
Renaturation in Staphylococcus sp.: atomic force microscopy, unfolding experiment: multiplicity of unfolding intermediates of SNase at the single-molecule level, mechanical unfolding pathways can be changed drastically under the acid-denatured condition (native conditions: 1 mM EGTA, pH 8.0, acid-denaturated condition: 1 mM EGTA, pH 2.5) or in the presence of ligands (Ca2+) and inhibitors (2'-deoxythymidine 3',5'-diphosphate) [Ishii 2008]
Application in Staphylococcus sp.: analysis peptide model LMYKGQPM from staphylococcal nuclease can serve as model for faster folding beta-hairpins pursuing fast folding events [Patel 2008]; biotechnology (co-expression of Staphylococcal nuclease in Escherichia coli to reduce the viscosity of the bioprocess feedstock through auto-hydrolysis of nucleic acids, viscosity is an important physical property of the process stream and a significant factor in the optimization of various downstream processing unit operations including cell disruption, clarification, filtration, and chromatography) [Balasundaram 2009]
Names used in Staphylococcus sp.: SNAseR (analogue of SNAse A EC 3.1.4.7, in which hexapeptide is appended to the alanine of SNAse A) [Yin 2000]; SNase [Su 2005, Ishii 2008, Baran 2008, Karp 2010, Kato 2010, Liu 2009, Schlessman 2009, Wang 2010, Hu 2010, Kitahara 2011]; staphylococcal nuclease [Ishii 2008, Baran 2008, Patel 2008, Karp 2010, Kato 2010, Balasundaram 2009, Liu 2009, Schlessman 2009, Wang 2010, Hu 2010, Kitahara 2011]; nucB [Balasundaram 2009]; NucM [Schaumburg 2014]
Temperature Stability [°C] in Staphylococcus sp.: examination of denaturation (monitored by intrinsic fluorescence of Trp140) due to heat (pH 7): D21N/T33V/T41I/S59A/P117G/A128A mutant(Tm = 72°C), K9A mutant (Tm = 71°C), E73A mutant (Tm = 67°C), E75A mutant (Tm = 70°C), E75Q mutant (Tm = 70°C), D77A mutant (Tm = 67°C), Y91A mutant (Tm = 58°C), Y93A mutant (Tm = 52°C), E101A mutant (Tm = 71°C), K127A mutant (Tm = 75°C), A128S mutant (Tm = 71°C) [Baran 2008]

Protein in Homo sapiens: SND1 (Q7KZF4) [Kuruma 2009, Sundstroem 2009, Zhang 2018]; studied in [Gao 2014, Santhekadur 2014, Santhekadur 2012]
Metals and ions in Homo sapiens: Ca2+ (5 mM CaCl2 are included in assay medium) [Sundstroem 2009]
Inhibitors (-) in Homo sapiens: caspase-3 (Tudor staphylococcal nuclease, a multifunctional regulator of gene expression, is cleaved by caspase-3 during apoptosis, this cleavage impairs the ability of Tudor staphylococcal nuclease to activate mRNA splicing, inhibits its ribonuclease activity and is important for the execution of apoptosis, cleavage of enzyme lowers its nuclease activity by almost 50%) [Sundstroem 2009]; deoxythymidine 3',5'-bisphosphate (nuclease activity of enzyme is highly sensitive to deoxythymidine 3',5'-bisphosphate, a specific inhibitor of staphylococcal nuclease, whereas the inactive analogue deoxythymidine 3'-phosphate has no inhibitory effect) [Sundstroem 2009]; metacaspase mcII-Pa (metacaspase mcII-Pa cleaves the phylogenetically conserved protein Tudor staphylococcal nuclease during both developmental and stress-induced programmed cell death) [Sundstroem 2009]; induction of apoptosis in HCT116 colon carcinoma cells with 5-fluorouracil leads to increased caspase-3-like activity and cleavage of endogenous Tudor staphylococcal nuclease into 2 fragments with the same molecular mass in vitro, this effect is not cell- and drug-specific because a similar pattern of endogenous Tudor staphylococcal nuclease cleavage is detected in camptothecin-treated HeLa cells [Sundstroem 2009]
Function in Homo sapiens: physiological function (staphylococcal nuclease domain-containing protein 1 is a component of the RNA-induced splicing complex that mediates RNA interference, leading to degradation of specific mRNAs) [Kuruma 2009]; metabolism (programmed cell death pathways, Tudor staphylococcal nuclease is a new component of the human programmed degradome and is cleaved by caspase-3 between the Tudor and SN5 domains) [Sundstroem 2009]; physiological function (ribonuclease activity, control of gene expression by activating transcription, subsequent mRNA splicing, regulation of RNA silencing and in the pathway that edits and destroys double-stranded RNA, uncleavable Tudor staphylococcal nuclease stimulates cell proliferation and protects cells from death) [Sundstroem 2009]; physiological function (the enzyme is a stress-related protein, enzyme Tudor-SN plays an important role in the assembly of AGTR1-3' UTR granules affecting the recovery kinetics of stress granules) [Gao 2014]; physiological function (enzyme hepatocellular carcinoma Staphylococcal nuclease domain containing-1 promotes tumorigenesis in human hepatocellular carcinoma cells. It increases angiotensin II type 1 receptor (AT1R) levels by increasing AT1R mRNA stability. That results in activation of ERK, Smad2 and subsequently the TGFbeta signaling pathway, promoting epithelial-mesenchymal transition and migration and invasion by human hepatocellular carcinoma cells. The enzyme modulates the TGFbeta signaling pathway) [Santhekadur 2014]; malfunction (conditioned medium from Hep3B-SND1 cells stably overexpressing SND1 augmentes, whereas that from QGYSND1si cells stably overexpressing SND1 siRNA significantly inhibits angiogenesis, as analyzed by a chicken chorioallantoic membrane assay and a human umbilical vein endothelial cell differentiation assay) [Santhekadur 2012]; metabolism (inhibition of NF-kappaB blocks enzyme-induced angiogenesis) [Santhekadur 2012]; staphylococcal nuclease domain-containing 1, SND1, is a multifunctional nuclease containing four staphylococcal nuclease domains and a tudor domain. No potential interaction between enzyme SND1 and p65 subunit of NF-kappa B [Santhekadur 2012]; physiological function (the enzyme staphylococcal nuclease domain-containing 1, SND1, regulates a variety of cellular functions and promotes an aggressive tumorigenic phenotype in hepatocellular carcinoma cells. Role of SND1 in regulating tumor angiogenesis, a hallmark of cancer, overview. SND1 regulates NF-kappaB and miR-221, two important determinants of hepatocellular carcinoma controlling the aggressive phenotype. The enzyme induces angiogenesis by up-regulating angiogenin and CXCL16. The phosphorylation of IKKalpha and IkappaBalpha upon enzyme overexpression suggests activation of a canonical NF-kappa B signaling pathway by the enzyme) [Santhekadur 2012]
Function in Homo sapiens: physiological function (the downregulated expression of Tudor-staphylococcal nuclease can decrease cancer malignancy, and the overexpression can increase viability and migration potential of various tumor cell types. Tudor-SN silencing suppresses the expression of alkylglycerone phosphate synthase (AGPS) and the activity of the mechanistic target of rapamycin (mTOR) signaling pathway. NF-kappaB and miR-127 may be the mediators of Tudor-SN-regulated alkylglycerone phosphate synthase (AGPS) via the mTOR signaling pathway) [Zhang 2018]
Expression in Homo sapiens: down-regulated (in hyperplasia specimens and normal epithelium, protein is weakly or negatively expressed) [Kuruma 2009]; knocked down staphylococcal nuclease domain-containing protein 1 in vitro with small interfering RNA causes a significant decrease in cell growth [Kuruma 2009]; up-regulated (staphylococcal nuclease domain-containing protein 1 is highly expressed in recurrent androgen-insensitive prostate cancer tissues, protein expression intensity increases with increasing grade and aggressiveness of the cancer, staphylococcal nuclease domain-containing protein 1 mRNA is highly expressed in the cytoplasm of cancer cells but is negative to weak in noncancerous cells) [Kuruma 2009]; Tudor staphylococcal nuclease knockdown leads to activation of ectopic cell death during reproduction, impairing plant fertility, HeLa cells transfected with Tudor staphylococcal nuclease short interfering RNA show a dramatic increase in apoptotic response to camptothecin accompanied by a 7.9fold increase in activation of caspase-3 and increased cleavage of PARP and lamin-A (by 3.7fold and 6.7fold, respectively), moreover, reduction of Tudor staphylococcal nuclease levels induces apoptosis even in the absence camptothecin, leading to 7.7fold, 6.1fold and 11fold increases in apoptotic markers, demonstrating that Tudor staphylococcal nuclease is indispensable for the maintenance of cell viability [Sundstroem 2009]
Localisation in Homo sapiens: cytoplasm [Kuruma 2009]; human Tudor staphylococcal nuclease interacts with the Ras-GAP SH3 domain-binding protein and is recruited into stress granules, the main type of discrete RNA-containing cytoplasmic foci structure that is formed under stress conditions [Gao 2014]
Source tissue in Homo sapiens: PC-3 cell [Kuruma 2009]; prostate cancer cell [Kuruma 2009]; hepatocellular carcinoma cell (Staphylococcal nuclease domain containing-1 is overexpressed in human hepatocellular carcinoma patients) [Santhekadur 2014]; expression of the enzyme and of angiotensin II type 1 receptor are positively correlated [Santhekadur 2014]; QGY-7703 cell [Santhekadur 2014]; breast cancer cell (high SND1 enzyme expression level) [Santhekadur 2012]; hepatocellular carcinoma cell [Santhekadur 2012]; QGY-7703 cell (high SND1 enzyme expression level) [Santhekadur 2012]; U-87MG cell [Zhang 2018]
Variants in Homo sapiens: D790E (by site-directed mutagenesis, proteolysis of Tudor staphylococcal nuclease does not occur either when the P1 position of the DAVD motif is mutated or after treatment with the pan-caspase inhibitor zVAD-fluoromethylketone, expression of mutant under normal conditions enhances cell proliferation in both cancer (HeLa) and non-cancer (HEK-293) cells compared with mock- and wild-type Tudor staphylococcal nuclease-transfected samples, under camptothecin-induced apoptosis, expression of Tudor staphylococcal nuclease mutant results in a 35% increment in viable HeLa cells, suggesting that caspase-mediated proteolysis of enzyme is important for the progression of apoptosis) [Sundstroem 2009]; enzyme inactivation by siRNA expression in enzyme-expressing HeLa cells [Gao 2014]; suppression in QGY-7703 cells by si RNA, SND1-17-AT1Rsi [Santhekadur 2014]; knockdown of SND1 in QGY-7703 cells inhibits establishment of xenografts in nude mice [Santhekadur 2012]
pH optimum in Homo sapiens: 7 (assay at) [Sundstroem 2009]
Cloning in Homo sapiens: expression in Escherichia coli [Sundstroem 2009]; expression of the enzyme from a plsmid encoding RFP-epitope-tagged Tudor-SN in HeLa cells, localization profile of the Tudor-SN-AGTR1-3'UTR complex, GFP-MS2 fluorescence and immuno-labeling analysis, overview [Gao 2014]; expression in Hep-3B cells [Santhekadur 2014]; stable enzyme overexpression in hepatocellular carcinoma Hep3B cells [Santhekadur 2012]
Purification in Homo sapiens: recombinant protein is purified by anion exchange chromatography on a Q Sepharose Fast Flow column using a linear gradient of NaCl (0-500 mM) in 20 mM Tris-HCl at pH 8.0, 2 mM dithiothreitol and 10% glycerol [Sundstroem 2009]
Application in Homo sapiens: medicine (as staphylococcal nuclease domain-containing protein 1 mRNA is overexpressed in cancer cells, the growth of these cells is suppressed following staphylococcal nuclease domain-containing protein 1 knock-down in vitro, thus representing a promising prostate cancer biomarker and therapeutic target, evidence for the diagnostic potential of staphylococcal nuclease domain-containing protein 1 in prostate surgical specimens equivalent or better than that of alpha-methylacyl-CoA racemase) [Kuruma 2009]
Names used in Homo sapiens: Epstein-Barr virusencoded transcription factor 2 co-activator p100 [Kuruma 2009]; SND1 [Kuruma 2009, Sundstroem 2009, Santhekadur 2014, Santhekadur 2012]; staphylococcal nuclease [Kuruma 2009, Santhekadur 2012]; staphylococcal nuclease domain-containing protein 1 [Kuruma 2009]; tudor staphylococcal nuclease [Kuruma 2009, Sundstroem 2009, Gao 2014]; HsTSN [Sundstroem 2009]; P100 [Sundstroem 2009]; TSN [Sundstroem 2009]; Tudor-SN [Gao 2014]; Staphylococcal nuclease domain containing-1 [Santhekadur 2014]; staphylococcal nuclease domain-containing 1 [Santhekadur 2012]; Tudor-staphylococcal nuclease [Zhang 2018]

Protein in Plasmodium falciparum: strains 3D7 and W2mef, enzyme expressed in all three blood stages: ring, trophozoite and schizont stage [Hossain 2008]; studied in [Sunil 2008]
Natural substrates and products in Plasmodium falciparum: essential enzyme in the life cycle of Plasmodium falciparum [Hossain 2008]
Substrates and products in Plasmodium falciparum: GFP-ssDNA + H2O -> ? (product: partial degradation) [Hossain 2008]; GFP-ssRNA + H2O -> ? (product: complete degradation) [Hossain 2008]; M13mp18 DNA + H2O -> ? (circular single stranded DNA) [Hossain 2008]; GFP-dsDNA and GFP-dsRNA are not used as substrates [Hossain 2008]
Metals and ions in Plasmodium falciparum: Ca2+ (required) [Hossain 2008]
Inhibitors (-) in Plasmodium falciparum: 3',5'-deoxythymidine diphosphate (addition to the cell culture medium blocks further growth) [Hossain 2008]; 2'-deoxythymidine 3',5'-diphosphate (at 100 microM concentration of pdTp, parasites show block in development, most of the parasites appear dead or shrunken within six hours after inhibitor treatment) [Sunil 2008]
IC50 in Plasmodium falciparum: 0.05 mM for 3',5'-deoxythymidine diphosphate (after 48 h) [Hossain 2008]
Localisation in Plasmodium falciparum: cytoplasm (during trophozoite and schizont stages parts of enzyme localized in the cytoplasm) [Hossain 2008]; nucleus (mainly nuclear localization) [Hossain 2008]
Subunits in Plasmodium falciparum: x * 110000, SDS-PAGE, native protein [Hossain 2008]; x * 95000, SDS-PAGE of the recombinant fusion protein with Maltose Binding Protein [Hossain 2008]
Molecular weight in Plasmodium falciparum: 95000 Da (x * 95000, SDS-PAGE of the recombinant fusion protein with Maltose Binding Protein) [Hossain 2008]; 110000 Da (x * 110000, SDS-PAGE, native protein) [Hossain 2008]
Cloning in Plasmodium falciparum: expression of protein fragment results in the formation of insoluble inclusion bodies, successful expression as fusion protein with Maltose Binding Protein [Hossain 2008]; possible target for the anti-malarial therapy tested by RNAi. Role of PfTSN at asexual blood stages investigated by treatment of synchronized parasites at late ring stage with siRNA (analysed by manual counting and by morphological examination 40 h after treatment, additionally analyzed by real time PCR and immunofluoresence), 50 microg/ml concentration of siRNA: over 50% reduction in parasitemia observed, 100 microg/ml concentration of PfTSN siRNA: 60-70% reduction in parasitemia. Effect of PfTSN siRNA over the course of erythrocytic cycle investigated by treatment of parasites with PfTSN siRNA at late ring stage and morphologically examined after the treatment: after 2-3 hours abnormalities (vacuolation, size of vacuols seems to increase over time), after 12 hours most parasites are dead [Sunil 2008]
Purification in Plasmodium falciparum: recombinant fusion protein with Maltose Binding Protein [Hossain 2008]
Application in Plasmodium falciparum: drug development (attractive potential target for the development of anti-malarial drugs) [Hossain 2008]; medicine (possible target for the anti-malarial therapy tested by RNAi) [Sunil 2008]
Names used in Plasmodium falciparum: PfTSN [Hossain 2008, Sunil 2008]; Staphylococcus aureus nuclease homologue [Hossain 2008]; TSN [Hossain 2008]; tudor staphylococcal nuclease [Hossain 2008, Sunil 2008]

Protein in Penaeus monodon: tsn (G1ARD5) [Phetrungnapha 2013]
Natural substrates and products in Penaeus monodon: the enzyme possesses calcium-dependent nuclease activity specific to ssRNA, but not dsRNA and DNA [Phetrungnapha 2013]
Substrates and products in Penaeus monodon: substrates are double-stranded RNA targeting PAZ domain of PmAgo1, PmRab7, and gfp. The enzyme shows calcium-dependent RNase activity, overview [Phetrungnapha 2013]
Metals and ions in Penaeus monodon: Ca2+ (calcium-dependent nuclease activity) [Phetrungnapha 2013]; the enzyme activity is not affected by Mg2+ and Mn2+ [Phetrungnapha 2013]
Function in Penaeus monodon: malfunction (suppression of Penaeus monodon Tudor staphylococcal nuclease by double-stranded RNA results in decreasing dsRNA-mediated gene silencing activity. Knockdown of Argonaute protein PmAgo1 and the enzyme diminishes the ability of dsRNA-Rab7 to knockdown PmRab7 expression) [Phetrungnapha 2013]; the enzyme interacts with Argonaute protein PmAgo1, but not with PmAgo2 or PmAgo3. Interaction between PmAgo and the enzyme is mediated through the N-terminal domain of PmAgo1 and the SN1-2 domains of the enzyme, interaction analysis and mapping using the two-hybrid system for different protein constructs, overview [Phetrungnapha 2013]; physiological function (involvement of PmAgo1 and the enzyme in shrimp RNAi pathway, RNAi-based mechanism in shrimp, overview) [Phetrungnapha 2013]
Variants in Penaeus monodon: knockdown of the enzyme by dsRNA [Phetrungnapha 2013]
Subunits in Penaeus monodon: x * 126000, recombinant GST-tagged enzyme, SDS-PAGE, x * 120000, recombinant GAL4-DNA-binding domain-fusion enzyme, SDS-PAGE [Phetrungnapha 2013]
Molecular weight in Penaeus monodon: 120000 Da (x * 126000, recombinant GST-tagged enzyme, SDS-PAGE, x * 120000, recombinant GAL4-DNA-binding domain-fusion enzyme, SDS-PAGE) [Phetrungnapha 2013]; 126000 Da (x * 126000, recombinant GST-tagged enzyme, SDS-PAGE, x * 120000, recombinant GAL4-DNA-binding domain-fusion enzyme, SDS-PAGE) [Phetrungnapha 2013]
pH optimum in Penaeus monodon: 7 (assay at) [Phetrungnapha 2013]
Temperature optimum in Penaeus monodon: 37 °C (assay at) [Phetrungnapha 2013]
Cloning in Penaeus monodon: expression and interaction analysis of the enzyme fused to a GAL4-DNA-binding domain and the three Argonaute proteins in the Saccharomyces cerevisiae strain Y187 two-hybrid system, expression of N-terminally GST-tagged enzyme constructs comprising amino acid residues 1-889, 1-660, and residues 320-889, in Escherichia coli strain Rossetta (DE3) [Phetrungnapha 2013]
Purification in Penaeus monodon: recombinant GST-tagged enzyme constructs from Escherichia coli strain Rossetta (DE3) by glutathione affinity chromatography, and anion or cation exchange chromatography, followed by dialysis [Phetrungnapha 2013]
Names used in Penaeus monodon: TSN [Phetrungnapha 2013]; tudor staphylococcal nuclease [Phetrungnapha 2013]

Protein in Picea abies: tudor-sn (Q0JRI3) [Sundstroem 2009]
Metals and ions in Picea abies: Ca2+ (30 mM CaCl2 are included in assay medium) [Sundstroem 2009]
Inhibitors (-) in Picea abies: deoxythymidine 3',5'-bisphosphate (nuclease activity of PaTSN is highly sensitive to deoxythymidine 3',5'-bisphosphate, a specific inhibitor of staphylococcal nuclease, whereas the inactive analogue deoxythymidine 3'-phosphate has no inhibitory effect) [Sundstroem 2009]; metacaspase mcII-Pa (metacaspase mcII-Pa processes recombinant enzyme into 5 major fragments, inactivation of mcII-Pa either by the inhibitor EGR-chloromethyl ketone or through mutation of catalytic Cys139 blocked Tudor staphylococcal nuclease fragmentation, proteolysis of endogenous enzyme correlates with metacaspase activity, reaching the maximum level in early embryos and declining to non-detectable levels in mature embryos, cleavage of enzyme by mcII-Pa leads to a 90% decrease in ribonuclease activity, whereas inactivation of mcII-Pa by either EGR-cmk or mutation of catalytic Cys139 left TSN intact and fully active) [Sundstroem 2009]
Function in Picea abies: metabolism (programmed cell death, enzyme is a part of the stress-induced cell-death degradome during both developmental and stress-induced cell deaths) [Sundstroem 2009]
Source tissue in Picea abies: embryo [Sundstroem 2009]; embryogenic cell line [Sundstroem 2009]
pH optimum in Picea abies: 7 (assay at) [Sundstroem 2009]
Cloning in Picea abies: cloning of the full-length cDNA from Picea abies encoding Tudor staphylococcal nuclease, expression in Escherichia coli [Sundstroem 2009]
Purification in Picea abies: recombinant protein is purified by anion exchange chromatography on a Q Sepharose Fast Flow column using a linear gradient of NaCl (0-500 mM) in 20 mM Tris-HCl at pH 8.0, 2 mM dithiothreitol and 10% glycerol [Sundstroem 2009]
Names used in Picea abies: PaTSN [Sundstroem 2009]; TSN [Sundstroem 2009]; tudor staphylococcal nuclease [Sundstroem 2009]

Protein in Caenorhabditis elegans: tsn-1 (Q19328) [Li 2018]
Substrates and products in Caenorhabditis elegans: RNA + H2O -> ? (the enzyme cleaves RNA chains at the 5'-side of the phosphodiester linkage to produce degraded fragments with 5'-hydroxyl and 3'-phosphate ends. cTSN degrades single-stranded RNA and double-stranded RNA containing mismatched base pairs, but is not restricted to those containing multiple I/U and U/I pairs. Tudor staphylococcal nuclease is a structure-specific ribonuclease targeting single-stranded RNA and unstructured regions of double-stranded RNA) [Li 2018]
Metals and ions in Caenorhabditis elegans: Ca2+ (dependent on) [Li 2018]
Function in Caenorhabditis elegans: physiological function (the enzyme cooperates with RNA editing to eliminate duplex RNA in cell defense. Tudor staphylococcal nuclease selects and degrades RNA during microRNA decay) [Li 2018]
Subunits in Caenorhabditis elegans: monomer [Li 2018]
Molecular weight in Caenorhabditis elegans: 136000 Da (analytical ultracentrifugation) [Li 2018]
Names used in Caenorhabditis elegans: cTSN [Li 2018]; TSN [Li 2018]; tudor staphylococcal nuclease [Li 2018]

References:
[Nishimura 2001] Nishimura, C.; Uversky, V.N.; Fink, A.L. Effect of salts on the stability and folding of staphylococcal nuclease (2001), Biochemistry, 40, 2113-2128.
[Yin 2000] Yin, J.; Jing, G. Tryptophan 140 is important, but serine 141 Is essential for the formation of the integrated conformation of staphylococcal nuclease (2000), J. Biochem., 128, 113-119.
[Leung 2001] Leung, K.W.; Liaw, Y.C.; Chan, S.C.; Lo, H.Y.; Musayev, F.N.; Chen, J.Z.; Fang, H.J.; Chen, H.M. Significance of local electrostatic interactions in staphylococcal nuclease studied by site-directed mutagenesis (2001), J. Biol. Chem., 276, 46039-46045.
[Qin 2004] Qin, C.F.; Qin, E.D. Development of cell lines stably expressing staphylococcal nuclease fused to dengue 2 virus capsid protein for CTVI (2004), Acta Biochim. Biophys. Sin., 36, 577-582.
[Su 2005] Su, Z.; Wu, J.M.; Fang, H.J.; Tsong, T.Y.; Chen, H.M. Local stability identification and the role of a key aromatic amino acid residue in staphylococcal nuclease refolding (2005), FEBS J., 272, 3960-3966.
[Nguyen 2004] Nguyen, D.M.; Leila Reynald, R.; Gittis, A.G.; Lattman, E.E. X-ray and thermodynamic studies of staphylococcal nuclease variants I92E and I92K: insights into polarity of the protein interior (2004), J. Mol. Biol., 341, 565-574.
[Hossain 2008] Hossain, M.J.; Korde, R.; Singh, S.; Mohmmed, A.; Dasaradhi, P.V.; Chauhan, V.S.; Malhotra, P. Tudor domain proteins in protozoan parasites and characterization of Plasmodium falciparum tudor staphylococcal nuclease (2008), Int. J. Parasitol., 38, 513-526.
[Sunil 2008] Sunil, S.; Hossain, M.J.; Ramasamy, G.; Malhotra, P. Transient silencing of Plasmodium falciparum Tudor Staphylococcal Nuclease suggests an essential role for the protein (2008), Biochem. Biophys. Res. Commun., 372, 373-378.
[Ishii 2008] Ishii, T.; Murayama, Y.; Katano, A.; Maki, K.; Kuwajima, K.; Sano, M. Probing force-induced unfolding intermediates of a single staphylococcal nuclease molecule and the effect of ligand binding (2008), Biochem. Biophys. Res. Commun., 375, 586-591.
[Baran 2008] Baran, K.L.; Chimenti, M.S.; Schlessman, J.L.; Fitch, C.A.; Herbst, K.J.; Garcia-Moreno, B.E. Electrostatic effects in a network of polar and ionizable groups in staphylococcal nuclease (2008), J. Mol. Biol., 379, 1045-1062.
[Patel 2008] Patel, S.; Sasidhar, Y.U. A shorter peptide model from staphylococcal nuclease for the folding-unfolding equilibrium of a beta-hairpin shows that unfolded state has significant contribution from compact conformational states (2008), J. Struct. Biol., 164, 60-74.
[Kuruma 2009] Kuruma, H.; Kamata, Y.; Takahashi, H.; Igarashi, K.; Kimura, T.; Miki, K.; Miki, J.; Sasaki, H.; Hayashi, N.; Egawa, S. Staphylococcal nuclease domain-containing protein 1 as a potential tissue marker for prostate cancer (2009), Am. J. Pathol., 174, 2044-2050.
[Karp 2010] Karp, D.A.; Stahley, M.R.; Garcia-Moreno E, B. Conformational consequences of ionization of Lys, Asp and Glu buried at position 66 in staphylococcal nuclease (2010), Biochemistry, 49, 4138-4146.
[Kato 2010] Kato, S.; Kamikubo, H.; Hirano, S.; Yamazaki, Y.; Kataoka, M. Nonlocal interactions are responsible for tertiary structure formation in staphylococcal nuclease (2010), Biophys. J., 98, 678-686.
[Balasundaram 2009] Balasundaram, B.; Nesbeth, D.; Ward, J.M.; Keshavarz-Moore, E.; Bracewell, D.G. Step change in the efficiency of centrifugation through cell engineering: co-expression of Staphylococcal nuclease to reduce the viscosity of the bioprocess feedstock (2009), Biotechnol. Bioeng., 104, 134-142.
[Liu 2009] Liu, P.; Meng, X.; Qu, P.; Zhao, X.S.; Wang, C.C. Subdomain-specific collapse of denatured staphylococcal nuclease revealed by single molecule fluorescence resonance energy transfer measurements (2009), J. Phys. Chem. B, 113, 12030-12036.
[Sundstroem 2009] Sundstroem, J.F.; Vaculova, A.; Smertenko, A.P.; Savenkov, E.I.; Golovko, A.; Minina, E.; Tiwari, B.S.; Rodriguez-Nieto, S.; Zamyatnin, A.A.; Vaelineva, T.; Saarikettu, J.; Frilander, M.J.; Suarez, M.F.; Zavialov, A.; Stahl, U.; Hussey, P.J.; Silvennoinen, O.; Sundberg, E.; Zhivotovsky, B.; Bozhkov, P. Tudor staphylococcal nuclease is an evolutionarily conserved component of the programmed cell death degradome (2009), Nat. Cell Biol., 11, 1347-1354.
[Schlessman 2009] Schlessman, J.L.; Garcia-Moreno, B.E. Molecular determinants of the pKa values of Asp and Glu residues in staphylococcal nuclease (2009), Proteins, 77, 570-588.
[Wang 2010] Wang, M.; Feng, Y.; Yao, H.; Wang, J. Importance of the C-terminal loop L137-S141 for the folding and folding stability of staphylococcal nuclease (2010), Biochemistry, 49, 4318-4326.
[Hu 2010] Hu, H.Y.; Wu, M.C.; Fang, H.J.; Forrest, M.D.; Hu, C.K.; Tsong, T.Y.; Chen, H.M. The role of tryptophan in staphylococcal nuclease stability (2010), Biophys. Chem., 151, 170-177.
[Kitahara 2011] Kitahara, R.; Hata, K.; Maeno, A.; Akasaka, K.; Chimenti, M.; Garcia-Moreno, E.; Schroer, M.; Jeworrek, C.; Tolan, M.; Winter, R.; Roche, J.; Roumestand, C.; Montet de Guillen, K.; Royer, C. Structural plasticity of staphylococcal nuclease probed by perturbation with pressure and pH (2011), Proteins, 79, 1293-1305.
[Gao 2014] Gao, X.; Shi, X.; Fu, X.; Ge, L.; Zhang, Y.; Su, C.; Yang, X.; Silvennoinen, O.; Yao, Z.; He, J.; Wei, M.; Yang, J. Human Tudor staphylococcal nuclease (Tudor-SN) protein modulates the kinetics of AGTR1-3UTR granule formation (2014), FEBS Lett., 588, 2154-2161.
[Santhekadur 2014] Santhekadur, P.K.; Akiel, M.; Emdad, L.; Gredler, R.; Srivastava, J.; Rajasekaran, D.; Robertson, C.L.; Mukhopadhyay, N.D.; Fisher, P.B.; Sarkar, D. Staphylococcal nuclease domain containing-1 (SND1) promotes migration and invasion via angiotensin II type 1 receptor (AT1R) and TGFbeta signaling (2014), FEBS open bio, 4, 353-361.
[Phetrungnapha 2013] Phetrungnapha, A.; Panyim, S.; Ongvarrasopone, C. Penaeus monodon Tudor staphylococcal nuclease preferentially interacts with N-terminal domain of Argonaute-1 (2013), Fish Shellfish Immunol., 34, 875-884.
[Santhekadur 2012] Santhekadur, P.K.; Das, S.K.; Gredler, R.; Chen, D.; Srivastava, J.; Robertson, C.; Baldwin, A.S.; Fisher, P.B.; Sarkar, D. Multifunction protein staphylococcal nuclease domain containing 1 (SND1) promotes tumor angiogenesis in human hepatocellular carcinoma through novel pathway that involves nuclear factor kappaB and miR-221 (2012), J. Biol. Chem., 287, 13952-13958.
[Schaumburg 2014] Schaumburg, F.; Pauly, M.; Schubert, G.; Shittu, A.; Tong, S.; Leendertz, F.; Peters, G.; Becker, K. Characterization of a novel thermostable nuclease homolog (NucM) in a highly divergent Staphylococcus aureus clade (2014), J. Clin. Microbiol., 52, 4036-4038.
[Zhang 2018] Zhang, Y.; Jia, J.; Li, Y.; Chen, Y.G.; Huang, H.; Qiao, Y.; Zhu, Y. Tudor-staphylococcal nuclease regulates the expression and biological function of alkylglycerone phosphate synthase via nuclear factor-kappaB and microRNA-127 in human glioma U87MG cells (2018), Oncol. Lett., 15, 9553-9558 .
[Li 2018] Li, C.L.; Yang, W.Z.; Shi, Z.; Yuan, H.S. Tudor staphylococcal nuclease is a structure-specific ribonuclease that degrades RNA at unstructured regions during microRNA decay (2018), RNA, 24, 739-748 .